(8S,15S)-dihydroperoxy-(5Z,9E,11Z,13E)-eicosatetraenoate + 2 AH2 = (8S,15S)-dihydroxy-(5Z,9E,11Z,13E)-eicosatetraenoate + 2 A + 2 H2O
Rhea reaction RHEA:51120

Left side:
- (8S,15S)-dihydroperoxy-(5Z,9E,11Z,13E)-eicosatetraenoate [8(S),15(S)-DiHPETE(1−)]: CHEBI:133899; formula C20H31O6, charge -1; SMILES CCCCC[C@@H](/C=C/C=C\C=C\[C@H](C/C=C\CCCC(=O)[O-])OO)OO
- 2 x AH2 [hydrogen donor]: CHEBI:17499; formula H2R, charge 0; SMILES [H]*[H]
Right side:
- (8S,15S)-dihydroxy-(5Z,9E,11Z,13E)-eicosatetraenoate [8(S),15(S)-DiHETE(1−)]: CHEBI:133903; formula C20H31O4, charge -1; SMILES CCCCC[C@H](O)/C=C/C=C\C=C\[C@@H](O)C/C=C\CCCC(=O)[O-]
- 2 x A [hydrogen acceptor]: CHEBI:13193; formula R, charge 0; SMILES *
- 2 x H2O [water]: CHEBI:15377; formula H2O, charge 0; SMILES O
Reaction SMILES (left to right): CCCCC[C@@H](/C=C/C=C\C=C\[C@H](C/C=C\CCCC(=O)[O-])OO)OO.[H]*[H].[H]*[H]>>CCCCC[C@H](O)/C=C/C=C\C=C\[C@@H](O)C/C=C\CCCC(=O)[O-].*.*.[H]O[H].[H]O[H]
Status: approved, chemically balanced.

Literature: PMID:16112079
